Curated chemical-gene interactions, Comparative Toxicogenomics Database
Organism: Homo sapiens

Interactions in context:
- the compound inhibits the reaction [[4-methylhistamine binds to and results in increased activity of HRH4 protein] which results in increased abundance of Calcium] (PMID 17507084)
- the compound inhibits the reaction [[clobenpropit binds to and results in increased activity of HRH4 protein] which results in increased abundance of Calcium] (PMID 17507084)
- the compound inhibits the reaction [HRH4 protein results in increased susceptibility to clobenpropit] (PMID 22363581)
- the compound inhibits the reaction [HRH4 protein results in increased susceptibility to Histamine] (PMID 22363581)
- [the compound co-treated with Rotenone] results in increased expression of SNCA protein (PMID 30408497)

Effects on cell and tissue processes:
- the compound promotes the reaction [Rotenone results in decreased cellular metabolic process], in Neurons, Cell Line, Tumor (PMID 30408497)
- the compound inhibits the reaction [N-Formylmethionine Leucyl-Phenylalanine results in increased leukocyte degranulation], in Granulocytes (PMID 24799603)

Compound: 1-((5-chloro-1H-indol-2-yl)carbonyl)-4-methylpiperazine (MeSH C484309)
